EC 3.5.1.88: peptide deformylase (BRENDA) (part 2 of 12)
Reaction: formyl-L-methionyl peptide + H2O = formate + methionyl peptide

Li, Y.; Ren, S.; Gong, W. Cloning, high-level expression, purification and crystallization of peptide deformylase from Leptospira interrogans (2002), Acta Crystallogr. Sect. D, 58, 846-848.
Organisms: Leptospira interrogans
Protein: def (Q93LE9)
Substrates and products: N-formyl-Met-Ala-Ser + H2O -> formate + Met-Ala-Ser
KM: 2.4 mM for N-formyl-Met-Ala-Ser
kcat: 5 s-1 for N-formyl-Met-Ala-Ser
Crystal structure: hanging-drop vapour-diffusion method, two crystal forms
Cloning: high-level expression in Escherichia coli

Kumar, A.; Nguyen, K.T.; Srivathsan, S.; Ornstein, B.; Turley, S.; Hirsh, I.; Pei, D.; Hol, W.G.J. Crystals of peptide deformylase from Plasmodium falciparum reveal critical characteristics of the active site for drug design (2002), Structure, 10, 357-367.
Organisms: Plasmodium falciparum
Protein: enzyme form 1 and 2
Crystal structure: sitting-drop vapour-diffusion method, crystals grown from either native or SeMet-substituted protein, 2.8 A resolution with ten subunits per asymmetric unit; unusual type of noncrystallographic symmetry
Cloning: expression in Escherichia coli
Application: medicine (the enzyme is a potential antibacterial and antimalarial drug target)
Names used: Pf PDF

Rajagopalan, P.T.R.; Yu, X.C.; Pei, D. Peptide deformylase: A new type of mononuclear iron protein (1997), J. Am. Chem. Soc., 119, 12418-12419.
Organisms: Escherichia coli, Haemophilus influenzae
Substrates and products: N-formyl-Met-Ala-Ser + H2O -> formate + Met-Ala-Ser [Escherichia coli]
Metals and ions: Fe (enzyme contains iron) [Haemophilus influenzae]; Fe (enzyme form 2 contains up to 1.0 iron atom per polypeptide - 0.77 Fe2+ and 0.2 Fe3+ per polypeptide. The iron is likely coordinated by His132, His136 and Cys90 in the protein) [Escherichia coli]; Zn2+ (enzyme form 1 contains approximately 1.0 Zn2+ per polypeptide chain, the zinc-containing protein 1 is likely formed during iron depletion caused by overexpression) [Escherichia coli]
Subunits: monomer (1 * 19000, SDS-PAGE) [Escherichia coli]; monomer (1 * 19200, electrospray ionization mass spectrometry) [Escherichia coli]
Molecular weight: 19000 Da (1 * 19000, SDS-PAGE) [Escherichia coli]; 19200 Da (1 * 19200, electrospray ionization mass spectrometry) [Escherichia coli]
Thermal stability: 23 °C (t1/2 is 1 min, enzyme form 2) [Escherichia coli]
Stability: denaturation with guanidinium hydrochloride, protein 1 unfolds at more than 3 M, protein 2 unfolds at 1.7 M [Escherichia coli]

Chan, M.K.; Gong, W.; Rajagopalan, P.T.R.; Hao, B.; Tsai, C.M.; Pei, D. Crystal structure of the Escherichia coli peptide deformylase (1997), Biochemistry, 36, 13904-13909.
Organisms: Escherichia coli, Staphylococcus aureus
Protein: def (P0A6K3) [Escherichia coli]
Crystal structure: hanging-drop method, zinc-containing enzyme [Escherichia coli]
Organism: two functional deformylases []

Ragusa, S.; Mouchet, P.; Lazennec, C.; Dive, V.; Meinnel, T. Substrate recognition and selectivity of peptide deformylase. Similarities and differences with metzincins and thermolysin (1999), J. Mol. Biol., 289, 1445-1457.
Organisms: Escherichia coli
Substrates and products: overview; N-formyl-Met-Ala + H2O -> formate + Met-Ala; N-formyl-Nle-Ala(NH2) + H2O -> formate + Nle-Ala(NH2); N-formyl-Nle-Arg(NH2) + H2O -> formate + Nle-Arg(NH2); N-formyl-Nle-Asn(NH2) + H2O -> formate + Nle-Asn(NH2); N-formyl-Nle-Asp(NH2) + H2O -> formate + Nle-Asp(NH2); N-formyl-Nle-Gln(NH2) + H2O -> formate + Nle-Gln(NH2); N-formyl-Nle-Glu(NH2) + H2O -> formate + Nle-Glu(NH2); N-formyl-Nle-Gly(NH2) + H2O -> formate + Nle-Gly(NH2); N-formyl-Nle-His(NH2) + H2O -> formate + Nle-His(NH2); N-formyl-Nle-Leu(NH2) + H2O -> formate + Nle-Leu(NH2); N-formyl-Nle-Lys(NH2) + H2O -> formate + Nle-Lys(NH2); N-formyl-Nle-Met(NH2) + H2O -> formate + Nle-Met(NH2); N-formyl-Nle-Nle(NH2) + H2O -> formate + Nle-Nle(NH2); N-formyl-Nle-Phe(NH2) + H2O -> formate + Nle-Phe(NH2); N-formyl-Nle-Pro(NH2) + H2O -> formate + Nle-Pro(NH2); N-formyl-Nle-Ser(NH2) + H2O -> formate + Nle-Ser(NH2); N-formyl-Nle-Thr(NH2) + H2O -> formate + Nle-Thr(NH2); N-formyl-Nle-Trp(NH2) + H2O -> formate + Nle-Trp(NH2); N-formyl-Nle-Tyr(NH2) + H2O -> formate + Nle-Tyr(NH2); N-formyl-Nle-Val(NH2) + H2O -> formate + Nle-Val(NH2)
Inhibitors (-): imino[(5-methoxy-5-oxo-4-[2-(sulfanylmethyl)hexanoyl]aminopentyl)amino]methaneamine; methyl-1-(sulfanylmethyl)hexanoate
Ki: 0.04 mM for methyl-1-(sulfanylmethyl)hexanoate (mutant enzyme I44F); 0.052 mM for methyl-1-(sulfanylmethyl)hexanoate (wild-type enzyme and mutant enzyme E88A); 0.08 mM for methyl-1-(sulfanylmethyl)hexanoate (mutant enzyme C129W); 0.18 mM for methyl-1-(sulfanylmethyl)hexanoate (mutant enzyme L125W); 0.6 mM for methyl-1-(sulfanylmethyl)hexanoate (mutant enzyme I86F); 0.64 mM for methyl-1-(sulfanylmethyl)hexanoate (mutant enzyme L125A); 1.5 mM for methyl-1-(sulfanylmethyl)hexanoate (mutant enzyme I1289S); 2 mM for methyl-1-(sulfanylmethyl)hexanoate (mutant enzyme I128R); 10 mM for methyl-1-(sulfanylmethyl)hexanoate (mutant enzyme I128F)
KM: 0.62 mM for N-formyl-Nle-Lys(NH2); 0.66 mM for N-formyl-Nle-Arg(NH2); 1 mM for N-formyl-Nle-Ser(NH2); 1.3 mM for N-formyl-Nle-Ala(NH2); 1.5 mM for N-formyl-Nle-Gln(NH2); 1.6 mM for N-formyl-Nle-Thr(NH2); 1.7 mM for N-formyl-Nle-Met(NH2); 1.8 mM for N-formyl-Nle-Ser(NH2); 1.8 mM for N-formyl-Nle-Leu(NH2); 1.9 mM for N-formyl-Nle-Trp(NH2); 1.9 mM for N-formyl-Nle-Val(NH2); 2.9 mM for N-formyl-Nle-Nle(NH2); 3 mM for N-formyl-Nle-Phe(NH2); 3.3 mM for N-formyl-Nle-Tyr(NH2); 3.7 mM for N-formyl-Nle-Pro(NH2); 4.3 mM for N-formyl-Nle-Asp(NH2); 4.3 mM for N-formyl-Nle-Glu(NH2); 5.5 mM for N-formyl-Nle-Gly(NH2); 8.2 mM for N-formyl-Nle-Asn(NH2)
kcat: 120 s-1 for N-formyl-Nle-Asp(NH2); 130 s-1 for N-formyl-Nle-Trp(NH2); 140 s-1 for N-formyl-Nle-Tyr(NH2); 150 s-1 for N-formyl-Nle-Leu(NH2); 150 s-1 for N-formyl-Nle-Pro(NH2); 160 s-1 for N-formyl-Nle-Val(NH2); 170 s-1 for N-formyl-Nle-Ser(NH2); 180 s-1 for N-formyl-Nle-Thr(NH2); 190 s-1 for N-formyl-Nle-Met(NH2); 200 s-1 for N-formyl-Nle-Glu(NH2); 200 s-1 for N-formyl-Nle-Phe(NH2); 210 s-1 for N-formyl-Nle-Nle(NH2); 230 s-1 for N-formyl-Nle-Lys(NH2); 250 s-1 for N-formyl-Nle-His(NH2); 260 s-1 for N-formyl-Nle-Gly(NH2); 270 s-1 for N-formyl-Nle-Ala(NH2); 280 s-1 for N-formyl-Nle-Gln(NH2); 300 s-1 for N-formyl-Nle-Arg(NH2); 320 s-1 for N-formyl-Nle-Asn(NH2)
Variants: C129A (turnover-number is 86% of that of the wild-type enzyme, Km-value for N-formyl-Met-Ala is 1.3fold higher than the Km-value of the wild-type enzyme); E88F (turnover-number is 0.36% of that of the wild-type enzyme, Km-value for N-formyl-Met-Ala is 1.1fold higher than the Km-value of the wild-type enzyme); I128A (Km-value for N-formyl-Met-Ala is 8.4fold higher than the Km-value of the wild-type enzyme); I128F (turnover-number is 0.13% of that of the wild-type enzyme, Km-value for N-formyl-Met-Ala is 37% of the Km-value of the wild-type enzyme); I128R (turnover-number is 0.6% of that of the wild-type enzyme, Km-value for N-formyl-Met-Ala is 6fold higher than the Km-value of the wild-type enzyme); I128S (turnover-number is 11% of that of the wild-type enzyme, Km-value for N-formyl-Met-Ala is 1.25fold higher than the Km-value of the wild-type enzyme); I130F (turnover-number is 58% of that of the wild-type enzyme, Km-value for N-formyl-Met-Ala is 77% of the Km-value of the wild-type enzyme); I44F (turnover-number is 3.8% of that of the wild-type enzyme, Km-value for N-formyl-Met-Ala is 35% of the Km-value of the wild-type enzyme); I86A (turnover-number is 8.9% of that of the wild-type enzyme, Km-value for N-formyl-Met-Ala is 1.fold higher than the Km-value of the wild-type enzyme); I86F (turnover-number is 3.3% of that of the wild-type enzyme, Km-value for N-formyl-Met-Ala is 65% of the Km-value of the wild-type enzyme); L125A (turnover-number is 2.9% of that of the wild-type enzyme, Km-value for N-formyl-Met-Ala is 3fold higher than the Km-value of the wild-type enzyme); L125W (turnover-number is 0.9% of that of the wild-type enzyme, Km-value for N-formyl-Met-Ala is 1.9fold higher than the Km-value of the wild-type enzyme); L126F (turnover-number is 113% of that of the wild-type enzyme, Km-value for N-formyl-Met-Ala is 1.5fold higher than the Km-value of the wild-type enzyme)

Becker, A.; Schlichting, I.; Kabsch, W.; Schultz, S.; Volker Wagner, A.F. Structure of peptide deformylase and identification of the substrate binding site (1998), J. Biol. Chem., 273, 11413-11416.
Organisms: Escherichia coli
Natural substrates and products: N-formyl-L-methionine-polypeptide + H2O -> formate + L-methionine-polypeptide (the enzyme is requiredfor the removal of the formyl group at the N-terminus of nascent polypeptide chains)
Substrates and products: N-formyl-Met + H2O -> formate + Met
Metals and ions: Fe2+ (enzyme contains Fe2+); Ni2+ (enzyme nearly retains its activity on substitution of the naturally occuring Fe2+ by Ni2+)
Inhibitors (-): Polyethylene glycol; polylethylene glycol (competitive inhibitor with respect to formylmethionine)
Ki: 6 mM for Polyethylene glycol
KM: 4.1 mM for N-formyl-Met
Crystal structure: structure of the catalytically active enzyme in the nickel-bound form at 2.5-A resolution and at 1.9-A resolution in complex with the competitive inhibitor polyethylene glycol molecule

Haas, M.; Beyer, D.; Gahlmann, R.; Freiberg, C. YkrB is the main peptide deformylase in Bacillus subtilis, a eubacterium containing two functional peptide deformylases (2001), Microbiology, 147, 1783-1791.
Organisms: Bacillus subtilis, Pseudomonas aeruginosa, Streptococcus pneumoniae, Streptococcus pyogenes
Protein: harbours two functional peptide deformylase: Def and YkrB. YkrB probably is the predominant deformylase [Bacillus subtilis]; two functional deformylases [Pseudomonas aeruginosa, Streptococcus pneumoniae, Streptococcus pyogenes]
Substrates and products: N-formyl-Met-Ala-Ser + H2O -> formate + Met-Ala-Ser [Bacillus subtilis]
Inhibitors (-): actinonin (50% inhibition of enzyme Def at 95 nM, 50% inhibition of enzyme form YkrB by 130 nM) [Bacillus subtilis]
KM: 2.3 mM for N-formyl-Met-Ala-Ser (enzyme YkrB) [Bacillus subtilis]; 3 mM for N-formyl-Met-Ala-Ser (enzyme Def) [Bacillus subtilis]
kcat: 0.07 s-1 for N-formyl-Met-Ala-Ser (enzyme Def) [Bacillus subtilis]; 0.17 s-1 for N-formyl-Met-Ala-Ser (enzyme YkrB) [Bacillus subtilis]
Cloning: Def and YkrB, expression in Escherichia coli [Bacillus subtilis]
Purification: Def and YkrB, recombinant enzyme [Bacillus subtilis]
Application: medicine (attractive target for antibacterial drug discovery) [Bacillus subtilis]

Mazel, D.; Coic, E.; Blanchard, S.; Saurin, W.; Marliere, P. A survey of polypeptide deformylase function throughout the eubacterial lineage (1997), J. Mol. Biol., 266, 939-949.
Organisms: Bacillus subtilis, Calothrix sp., Lactococcus lactis, Thermotoga maritima

Durand, D.J.; Green, B.G.; OæConnell, J.F.; Grant, S.K. Peptide aldehyde inhibitors of bacterial peptide deformylase (1999), Arch. Biochem. Biophys., 367, 297-302.
Organisms: Bacillus subtilis, Escherichia coli
Substrates and products: N-formyl-L-Met-Val + H2O -> formate + L-Met-Val [Bacillus subtilis, Escherichia coli]
Metals and ions: Co2+ (cobalt-substituted enzyme) [Bacillus subtilis, Escherichia coli]; Zn2+ (zinc metalloprotease) [Bacillus subtilis, Escherichia coli]
Inhibitors (-): 1,10-phenanthroline (competitive with respect to N-formyl-Met-Val; time-dependent inhibition of cobalt-substituted enzyme with loss of the active site metal) [Bacillus subtilis]; 1,10-phenanthroline (competitive with respect to N-formyl-Met-Val) [Escherichia coli]; N-benzyloxycarbonyl-Leu-norleucinal (most potent competitive inhibitor) [Bacillus subtilis, Escherichia coli]; Peptide aldehydes (peptide aldehydes containing a methional or leucinal) [Bacillus subtilis, Escherichia coli]
Ki: 0.0095 mM for N-benzyloxycarbonyl-Leu-norleucinal (cobalt-substituted enzyme) [Escherichia coli]; 0.0124 mM for N-benzyloxycarbonyl-Leu-norleucinal (cobalt-substituted enzyme) [Bacillus subtilis]; 0.026 mM for N-benzyloxycarbonyl-Leu-norleucinal [Escherichia coli]; 0.0556 mM for N-benzyloxycarbonyl-Leu-norleucinal [Bacillus subtilis]

Meinnel, T.; Blanquet, S.; Dardel, F. A new subclass of the zinc metalloproteases superfamily revealed by the solution structure of peptide deformylase (1996), J. Mol. Biol., 262, 375-386.
Organisms: Escherichia coli
Protein: def (P0A6K3)
Metals and ions: Zn2+ (zinc metalloprotease); Zn2+ (location of the active site around the zinc ion); Zn2+ (His132 and His136 bind Zn2+ through their Nepsilon1 imidazole nitrogens)
Inhibitors (-): formylmethionine
Subunits: solution structure, NMR-spectroscopy

Evans, V.J.; Liyanage, H.; Ravagnani, A.; Young, M.; Kashket, E.R. Truncation of peptide deformylase reduces the growth rate and stabilizes solvent production in Clostridium beijerinckii NCIMB 8052 (1998), Appl. Environ. Microbiol., 64, 1780-1785.
Organisms: Clostridium beijerinckii
Variants: solvent production by Clostridium beijerinckii NCIMB 8052 can be enhanced and stabilized as a result of Tn1545 insertion close to the 5'-end of the fms structural gene encoding PDF

Kim, H.W.; Han, B.W.; Yoon, H.J.; Yang, J.K.; Lee, B.I.; Lee, H.H.; Ahn, H.J.; Suh, S.W. Crystallization and preliminary X-ray crystallographic analysis of peptide deformylase from Pseudomonas aeruginosa (2002), Acta Crystallogr. Sect. D, 58, 1874-1875.
Organisms: Pseudomonas aeruginosa
Inhibitors (-): actinonin
Crystal structure: crystallization in presence of the inhibitor actinonin using polyethylene glycol 4000 as precipitant, hanging-drop vapour-diffusion method at 4°C. The crystal belongs to the orthorhombic space group P2(1)2(1)2(1), with unit-cell parameters a = 68.75 A, b = 74,46 A, c = 77.18 A. The asymmetric unit contains two subunits of peptide deformylase, with a corresponding crystal volume per protein mass of 2.45 A Da and a solvent content of 49.8%
Cloning: overexpression in Escherichia coli

Harris, M.S.; Bock, J.H.; Choi, G.; Cialdella, J.S.; Curry, K.A.; Deibel, M.R., Jr.; Jacobsen, E.J.; Marshall, V.P.; Murray, R.W., Jr.; Vosters, A.F.; Wolfe, C.L.; Yem, A.W.; Baldwin, E.T. Co-crystallization of Staphylococcus aureus peptide deformylase (PDF) with potent inhibitors (2002), Acta Crystallogr. Sect. D, 58, 2153-2156.
Organisms: Staphylococcus aureus
Crystal structure: sitting-drop vapour-diffusion method. Preparation of diffraction-quality Se-Met crystals of peptide deformylase that belong to space group C222(1) with unit cell parameters of a = 94.1 A, b = 121.9 A, c = 47.6 A, 1.9 resolution. Preparation of crystals with the inhibitors thiorphan, actinonin and PONU-172550. The thiorphan and actinonin co-crystals belong to space group C222(1). Repeated attempts to generate a complex structure of peptide deformylase with PNU-172550 from the orthorhombic space group are unsuccessful. Crystallization screening identifies an alternate C2 crystal form with unit cell dimensions of a = 93.4, b = 42.5, c = 104.1 A, beta = 93°

Zhou, Z.; Gong, W. Co-crystallization of Leptospira interrogans peptide deformylase with a potent inhibitor and molecular-replacement schemes with eight subunits in an asymmetric unit (2004), Acta Crystallogr. Sect. D, 60, 137-139.
Organisms: Leptospira interrogans
Inhibitors (-): actinonin
Crystal structure: cocrystallization of enzyme with actinonin, diffraction-quality crystals belong to space group P2(1), with unit-cell parameters a = 87.5 A, b = 119.1 A, c = 95.8 A, beta = 111.6°
Names used: LiPDF

Li, Y.; Chen, Z.; Gong, W. Enzymatic properties of a new peptide deformylase from pathogenic bacterium Leptospira interrogans (2002), Biochem. Biophys. Res. Commun., 295, 884-889.
Organisms: Leptospira interrogans
Protein: def (Q93LE9)
Substrates and products: formyl-Met-Ala-Ser + H2O -> formate + Met-Ala-Ser
Metals and ions: Zinc (ratio of results of zinc to protein is 1:1)
Inhibitors (-): Co2+ (1 mM); Cu2+ (1 mM); Fe2+ (1 mM); Mg2+ (1 mM); Ni2+ (1 mM)
KM: 2.4 mM for formyl-Met-Ala-Ser
kcat: 5 s-1 for formyl-Met-Ala-Ser
Specific activity: 780.6 µmol/min/mg
Variants: C102A (high level expression but no enzyme activity); C102S (high level expression but no enzyme activity); the variant with insertion residues R70Y71P72G73T74P75D76V77 displays no marked changes on enzymatic features
Subunits: dimer (2 * 20230, mass spectrometry)
Molecular weight: 20230 Da (2 * 20230, mass spectrometry); 43400 Da (gel filtration)
pH optimum: 9-10.5
pH range: 7-11 (pH 7.0: about 70% of maximal activity, pH 11.0: about 65% of maximal activity)
Temperature optimum: 60-65 °C
Temperature range: 50-80 °C (50°C: about 75% of maximal activity, 80°C: about 70% of maximal activity)
Thermal stability: 37 °C (half-life: 17.15 min); 55 °C (half-life: 1.82 min)
Storage: 4°C, stable for days

Lee, M.D.; Antczak, C.; Li, Y.; Sirotnak, F.M.; Bornmann, W.G.; Scheinberg, D.A. A new human peptide deformylase inhibitable by actinonin (2003), Biochem. Biophys. Res. Commun., 312, 309-315.
Organisms: Homo sapiens
Substrates and products: formyl-Met-Ala-Ser + H2O -> formate + Met-Ala-Ser; formyl-Met-Leu-p-nitroanilide + H2O -> formate + Met-Leu-p-nitroanilide; no detectable activity with formyl-Met-Leu-Phe and formyl-Met-Leu-Pro
Metals and ions: Co2+ (the Co2+-containing enzyme form is active); Ni2+ and Zn2+-containing enzyme forms are inactive
Inhibitors (-): actinonin (competitive, IC50: 43 nM)
IC50: 0.000043 mM for actinonin (competitive, IC50: 43 nM)
KM: 0.047 mM for formyl-Met-Leu-p-nitroanilide; 11 mM for formyl-Met-Ala-Ser
kcat: 0.00046 s-1 for formyl-Met-Leu-p-nitroanilide; 0.0081 s-1 for formyl-Met-Ala-Ser
Source tissue: HL-60 cell
pH optimum: 6-7.2
Temperature optimum: 25-50 °C
Cloning: mutant lacking the first 63 amino acids is expressed in Escherichia coli

Han, C.; Wang, Q.; Dong, L.; Sun, H.; Peng, S.; Chen, J.; Yang, Y.; Yue, J.; Shen, X.; Jiang, H. Molecular cloning and characterization of a new peptide deformylase from human pathogenic bacterium Helicobacter pylori (2004), Biochem. Biophys. Res. Commun., 319, 1292-1298.
Organisms: Helicobacter pylori, Helicobacter pylori SS1
Protein: def (Q672W7) [Helicobacter pylori, Helicobacter pylori SS1]
Substrates and products: formyl-Met-Ala-Ser + H2O -> formate + Met-Ala-Ser [Helicobacter pylori, Helicobacter pylori SS1]
Metals and ions: Co2+ (the activity of Co2+-containing enzyme is higher than the activity of Zn2+-containing enzyme) [Helicobacter pylori]; Zn2+ (the activity of Co2+-containing enzyme is higher than the activity of Zn2+-containing enzyme) [Helicobacter pylori]
KM: 1.7 mM for formyl-Met-Ala-Ser (pH 7.5, 37°C, Co2+-containing enzyme) [Helicobacter pylori]
kcat: 3.4 s-1 for formyl-Met-Ala-Ser (pH 7.5, 37°C, Co2+-containing enzyme) [Helicobacter pylori]
Subunits: x * 20970, mass spectrometry [Helicobacter pylori]; x * 20973, calculation from nucleotide sequence [Helicobacter pylori]
Molecular weight: 20970 Da (x * 20970, mass spectrometry) [Helicobacter pylori]; 20973 Da (x * 20973, calculation from nucleotide sequence) [Helicobacter pylori]
pH optimum: 8-9 [Helicobacter pylori]
pH range: 6.5-11 (pH 6.5: about 55% of maximal activity, pH 11.0: about 90% of maximal activity) [Helicobacter pylori]
Temperature optimum: 50 °C [Helicobacter pylori]
Temperature range: 40-60 °C (40°C: about 50% of maximal activity, 60°C, about 70% of maximal activity) [Helicobacter pylori]
Cloning: expression in Escherichia coli [Helicobacter pylori]
Names used: HpPDF [Helicobacter pylori]

Nguyen, K.T.; Hu, X.; Colton, C.; Chakrabarti, R.; Zhu, M.X.; Pei, D. Characterization of a human peptide deformylase: implications for antibacterial drug design (2003), Biochemistry, 42, 9952-9958.
Organisms: Escherichia coli, Homo sapiens
Substrates and products: formyl-L-Met-Leu-p-nitroanilide + H2O -> formate + Met-Leu-p-nitroanilide [Escherichia coli, Homo sapiens]; formyl-Met-Ala-His-Ala-Ala-Gln + H2O -> formate + Met-Ala-His-Ala-Ala-Gln [Escherichia coli, Homo sapiens]; formyl-Met-Thr-Gln-Ser-His + H2O -> formate + Met-Thr-Gln-Ser-His [Escherichia coli, Homo sapiens]; formyl-Met-Thr-Met-His-Thr-Thr + H2O -> formate + Met-Thr-Met-His-Thr-Thr [Escherichia coli, Homo sapiens]; formyl-Met-Thr-Pro-Met-Arg-Lys + H2O -> ? [Escherichia coli]; no activity with formyl-Met-Thr-Pro-Met-Arg-Lys [Homo sapiens]
Inhibitors (-): (R)-2-[(formyl-hydroxy-amino)-methyl]-hexanoic acid ((S)-5-amino-1-phenylcarbamoyl-pentyl)-amide [Homo sapiens]; (R)-2-[(formyl-hydroxy-amino)-methyl]-hexanoic acid [(S)-5-amino-1-((R)-2-isopropoxymethyl-pyrrolidine-1-carbonyl)-pentyl]-amide [Homo sapiens]; (R)-2-[(formyl-hydroxy-amino)-methyl]-hexanoic acid [(S)-5-amino-1-((S)-2-isopropoxymethyl-pyrrolidine-1-carbonyl)-pentyl]-amide [Homo sapiens]; BB-3497 [Homo sapiens]
Ki: 0.000008 mM for BB-3497 [Homo sapiens]; 0.000036 mM for (R)-2-[(formyl-hydroxy-amino)-methyl]-hexanoic acid [(S)-5-amino-1-((S)-2-isopropoxymethyl-pyrrolidine-1-carbonyl)-pentyl]-amide [Homo sapiens]; 0.000045 mM for (R)-2-[(formyl-hydroxy-amino)-methyl]-hexanoic acid [(S)-5-amino-1-((R)-2-isopropoxymethyl-pyrrolidine-1-carbonyl)-pentyl]-amide [Homo sapiens]; 0.00015 mM for (R)-2-[(formyl-hydroxy-amino)-methyl]-hexanoic acid ((S)-5-amino-1-phenylcarbamoyl-pentyl)-amide [Homo sapiens]
KM: 0.027 mM for formyl-L-Met-Leu-p-nitroanilide [Homo sapiens]; 1.85 mM for formyl-Met-Thr-Gln-Ser-His [Homo sapiens]; 2.5 mM for formyl-Met-Ala-His-Ala-Ala-Gln [Homo sapiens]; 4 mM for formyl-Met-Thr-Met-His-Thr-Thr [Homo sapiens]
kcat: 0.17 s-1 for formyl-L-Met-Leu-p-nitroanilide [Homo sapiens]; 0.57 s-1 for formyl-Met-Ala-His-Ala-Ala-Gln [Homo sapiens]; 1.5 s-1 for formyl-Met-Thr-Gln-Ser-His [Homo sapiens]; 2.2 s-1 for formyl-Met-Thr-Met-His-Thr-Thr [Homo sapiens]
Localisation: mitochondrion [Homo sapiens]
Source tissue: kidney [Homo sapiens]
Variants: E173L (the ratio of turnover number to Km-value for the substrate formyl-Met-Leu-p-nitroanilide is increased 3.7fold. The ratio of turnover number to Km-value for the substrate formyl-Met-Ala-His-Ala-Ala-Gln is increased 3.5fold. The ratio of turnover number to Km-value for the substrate formyl-Met-ThrGln-Ser-His is increased 1.5fold. The ratio of turnover number to Km-value for the substrate formyl-Met-Thr-Met-His-Thr-Thr is increased 2.4fold) [Homo sapiens]; L91E (the ratio of turnover number to Km-value for the substrate formyl-Met-Leu-p-nitroanilide is decreased 10fold) [Escherichia coli]
Cloning: truncated form that lacks the N-terminal 58-amino-acid targeting sequence is overexpressed in Escherichia coli as a Co2+-substituted protein, is catalytically active in deformylating N-formylated peptides. Expression of HsPDF fused to the enhanced green fluorescence protein in human embryonic kidney cells [Homo sapiens]
Names used: EcPDF [Escherichia coli]; HsPDF [Homo sapiens]

Baldwin, E.T.; Harris, M.S.; Yem, A.W.; Wolfe, C.L.; Vosters, A.F.; Curry, K.A.; Murray, R.W.; Bock, J.H.; Marshall, V.P.; Cialdella, J.I.; Merchant, M.H.; Choi, G.; Deibel, M.R., Jr. Crystal structure of type II peptide deformylase from Staphylococcus aureus (2002), J. Biol. Chem., 277, 31163-31171.
Organisms: Staphylococcus aureus
Substrates and products: formyl-Met-Ala-Ser + H2O -> formate + Met-Ala-Ser; formyl-Met-Leu-p-nitroanilide + H2O -> formate + Met-Leu-p-nitroanilide
Storage: -20°C, stable without catalase for more than 1 year when stored in 50% glycerol
Crystal structure: sitting-drop vapour-diffusion method, structure determination to 1.9 A resolution
Cloning: overexpression in Escherichia coli
Names used: type II peptide deformylase

Apfel, C.; Banner, D.W.; Bur, D.; Dietz, M.; Hubschwerlen, C.; Locher, H.; Marlin, F.; Masciadri, R.; Pirson, W.; Stalder, H. 2-(2-Oxo-1,4-dihydro-2H-quinazolin-3-yl)- and 2-(2,2-dioxo-1,4-dihydro-2H-2lambda6-benzo[1,2,6]thiadiazin-3-yl)-N-hydrox y-acetamides as potent and selective peptide deformylase inhibitors (2001), J. Med. Chem., 44, 1847-1852.
Organisms: Escherichia coli
Substrates and products: formyl-Met-Ala-Ser + H2O -> formate + Met-Ala-Ser
Inhibitors (-): 2-(1-benzyl-5-chloro-2,2-dioxido-1,4-dihydro-3H-2,1,3-benzothiadiazin-3-yl)-N-hydroxyacetamide (IC50: 0.002 mM); 2-(1-butyl-5-chloro-2,2-dioxido-1,4-dihydro-3H-2,1,3-benzothiadiazin-3-yl)-N-hydroxyacetamide (IC50: 0.00059 mM); 2-(2,2-dioxido-1,4-dihydro-3H-2,1,3-benzothiadiazin-3-yl)-N-hydroxyacetamide (IC50: 0.00076 mM); 2-(5-bromo-1-cyclopropyl-2,2-dioxido-1,4-dihydro-3H-2,1,3-benzothiadiazin-3-yl)-N-hydroxyacetamide (IC50: 0.000069 mM); 2-(5-bromo-2,2-dioxido-1,4-dihydro-3H-2,1,3-benzothiadiazin-3-yl)-N-hydroxyacetamide (IC50: 0.000098 mM); 2-(5-bromo-2-oxo-1,4-dihydroquinazolin-3(2H)-yl)-N-hydroxyacetamide (IC50: 0.000049 mM); 2-(5-chloro-1-cyclopropyl-2,2-dioxido-1,4-dihydro-3H-2,1,3-benzothiadiazin-3-yl)-N-hydroxyacetamide (IC50: 0.00011 mM); 2-(5-chloro-2,2-dioxido-1,4-dihydro-3H-2,1,3-benzothiadiazin-3-yl)-N-hydroxyacetamide (inhibitor shows good selectivity for peptide deformylase over several endoproteases including matrix metalloproteases, however it shows only weak antibacterial activity. IC50: 0.00012 mM); 2-(5-chloro-2-oxo-1,4-dihydroquinazolin-3(2H)-yl)-N-hydroxyacetamide (inhibitor shows good selectivity for peptide deformylase over several endoproteases including matrix metalloproteases, however it shows only weak antibacterial activity. IC50: 0.00031 mM); 2-(5-chloro-2-oxo-1,4-dihydroquinazolin-3(2H)-yl)acetohydrazide (IC50: 0.027 mM); 2-(5-fluoro-2,2-dioxido-1,4-dihydro-3H-2,1,3-benzothiadiazin-3-yl)-N-hydroxyacetamide (IC50: 0.00087 mM); 2-(5-fluoro-2-oxo-1,4-dihydroquinazolin-3(2H)-yl)-N-hydroxyacetamide (IC50: 0.00087 mM); 2-[2,2-dioxido-5-(trifluoromethyl)-1,4-dihydro-3H-2,1,3-benzothiadiazin-3-yl]-N-hydroxyacetamide (IC50: 0.00013 mM); 2-[5-chloro-2,2-dioxido-1-(3-phenylpropyl)-1,4-dihydro-3H-2,1,3-benzothiadiazin-3-yl]-N-hydroxyacetamide (IC50: 0.00029 mM); N-hydroxy-2-(2-oxo-1,4-dihydroquinazolin-3(2H)-yl)acetamide (IC50: 0.0029 mM); N-hydroxy-2-[2-oxo-5-(trifluoromethyl)-1,4-dihydroquinazolin-3(2H)-yl]acetamide (IC50: 0.00023 mM)
IC50: 0.000049 mM for 2-(5-bromo-2-oxo-1,4-dihydroquinazolin-3(2H)-yl)-N-hydroxyacetamide (IC50: 0.000049 mM); 0.000069 mM for 2-(5-bromo-1-cyclopropyl-2,2-dioxido-1,4-dihydro-3H-2,1,3-benzothiadiazin-3-yl)-N-hydroxyacetamide (IC50: 0.000069 mM); 0.000098 mM for 2-(5-bromo-2,2-dioxido-1,4-dihydro-3H-2,1,3-benzothiadiazin-3-yl)-N-hydroxyacetamide (IC50: 0.000098 mM); 0.00011 mM for 2-(5-chloro-1-cyclopropyl-2,2-dioxido-1,4-dihydro-3H-2,1,3-benzothiadiazin-3-yl)-N-hydroxyacetamide (IC50: 0.00011 mM); 0.00012 mM for 2-(5-chloro-2,2-dioxido-1,4-dihydro-3H-2,1,3-benzothiadiazin-3-yl)-N-hydroxyacetamide (inhibitor shows good selectivity for peptide deformylase over several endoproteases including matrix metalloproteases, however it shows only weak antibacterial activity. IC50: 0.00012 mM); 0.00013 mM for 2-[2,2-dioxido-5-(trifluoromethyl)-1,4-dihydro-3H-2,1,3-benzothiadiazin-3-yl]-N-hydroxyacetamide (IC50: 0.00013 mM); 0.00023 mM for N-hydroxy-2-[2-oxo-5-(trifluoromethyl)-1,4-dihydroquinazolin-3(2H)-yl]acetamide (IC50: 0.00023 mM); 0.00029 mM for 2-[5-chloro-2,2-dioxido-1-(3-phenylpropyl)-1,4-dihydro-3H-2,1,3-benzothiadiazin-3-yl]-N-hydroxyacetamide (IC50: 0.00029 mM); 0.00031 mM for 2-(5-chloro-2-oxo-1,4-dihydroquinazolin-3(2H)-yl)-N-hydroxyacetamide (inhibitor shows good selectivity for peptide deformylase over several endoproteases including matrix metalloproteases, however it shows only weak antibacterial activity. IC50: 0.00031 mM); 0.00059 mM for 2-(1-butyl-5-chloro-2,2-dioxido-1,4-dihydro-3H-2,1,3-benzothiadiazin-3-yl)-N-hydroxyacetamide (IC50: 0.00059 mM); 0.00076 mM for 2-(2,2-dioxido-1,4-dihydro-3H-2,1,3-benzothiadiazin-3-yl)-N-hydroxyacetamide (IC50: 0.00076 mM); 0.00087 mM for 2-(5-fluoro-2-oxo-1,4-dihydroquinazolin-3(2H)-yl)-N-hydroxyacetamide (IC50: 0.00087 mM); 0.00087 mM for 2-(5-fluoro-2,2-dioxido-1,4-dihydro-3H-2,1,3-benzothiadiazin-3-yl)-N-hydroxyacetamide (IC50: 0.00087 mM); 0.002 mM for 2-(1-benzyl-5-chloro-2,2-dioxido-1,4-dihydro-3H-2,1,3-benzothiadiazin-3-yl)-N-hydroxyacetamide (IC50: 0.002 mM); 0.0029 mM for N-hydroxy-2-(2-oxo-1,4-dihydroquinazolin-3(2H)-yl)acetamide (IC50: 0.0029 mM); 0.027 mM for 2-(5-chloro-2-oxo-1,4-dihydroquinazolin-3(2H)-yl)acetohydrazide (IC50: 0.027 mM)

Zhou, Z.; Song, X.; Li, Y.; Gong, W. Unique structural characteristics of peptide deformylase from pathogenic bacterium Leptospira interrogans (2004), J. Mol. Biol., 339, 207-215.
Organisms: Leptospira interrogans
Crystal structure: crystallization of enzyme in Zn-bound form, hanging-drop vapour-diffusion method at 4°C, 2.2 A resolution, the enzyme is observed to be a dimer in crystals
Names used: LiPDF

Smith, K.J.; Petit, C.M.; Aubart, K.; Smyth, M.; McManus, E.; Jones, J.; Fosberry, A.; Lewis, C.; Lonetto, M.; Christensen, S.B. Structural variation and inhibitor binding in polypeptide deformylase from four different bacterial species (2003), Protein Sci., 12, 349-360.
Organisms: Escherichia coli, Haemophilus influenzae, Staphylococcus aureus, Streptococcus pneumoniae
Substrates and products: formyl-Met-Ala-Ser + H2O -> formate + Met-Ala-Ser [Staphylococcus aureus, Haemophilus influenzae, Escherichia coli, Streptococcus pneumoniae]
Inhibitors (-): N-formyl-N-hydroxy-2-(3-benzoylphenoxy)ethylamine (i.e. SB 543668, IC50: 0.00115 mM) [Escherichia coli]; N-formyl-N-hydroxy-2-(3-benzoylphenoxy)ethylamine (i.e. SB 543668, IC50: 0.00032 mM) [Haemophilus influenzae]; N-formyl-N-hydroxy-2-(3-benzoylphenoxy)ethylamine (i.e. SB 543668, IC50: 0.0022 mM) [Staphylococcus aureus]; N-formyl-N-hydroxy-2-(3-benzoylphenoxy)ethylamine (i.e. SB 543668, IC50: 0.0039 mM) [Streptococcus pneumoniae]; N-formyl-N-hydroxy-3-phenylpropylamine (i.e. SB 485345, IC50: 0.00016 mM) [Escherichia coli]; N-formyl-N-hydroxy-3-phenylpropylamine (i.e. SB 485345, IC50: 0.00015 mM) [Haemophilus influenzae]; N-formyl-N-hydroxy-3-phenylpropylamine (i.e. SB 485345, IC50: 0.00025 mM) [Staphylococcus aureus]; N-formyl-N-hydroxy-3-phenylpropylamine (i.e. SB 485345, IC50: 0.0004 mM) [Streptococcus pneumoniae]; N-hydroxy-N-[3-(6-methylpyridine-2-yl)propyl]formamide (i.e. SB 505684, IC50: 0.0028 mM) [Escherichia coli]; N-hydroxy-N-[3-(6-methylpyridine-2-yl)propyl]formamide (i.e. SB 505684, IC50: 0.00104 mM) [Haemophilus influenzae]; N-hydroxy-N-[3-(6-methylpyridine-2-yl)propyl]formamide (i.e. SB 505684, IC50: 0.00109 mM) [Staphylococcus aureus]; N-hydroxy-N-[3-(6-methylpyridine-2-yl)propyl]formamide (i.e. SB 505684, IC50: 0.0022 mM) [Streptococcus pneumoniae]
IC50: 0.00015 mM for N-formyl-N-hydroxy-3-phenylpropylamine (i.e. SB 485345, IC50: 0.00015 mM) [Haemophilus influenzae]; 0.00016 mM for N-formyl-N-hydroxy-3-phenylpropylamine (i.e. SB 485345, IC50: 0.00016 mM) [Escherichia coli]; 0.00025 mM for N-formyl-N-hydroxy-3-phenylpropylamine (i.e. SB 485345, IC50: 0.00025 mM) [Staphylococcus aureus]; 0.00032 mM for N-formyl-N-hydroxy-2-(3-benzoylphenoxy)ethylamine (i.e. SB 543668, IC50: 0.00032 mM) [Haemophilus influenzae]; 0.00104 mM for N-hydroxy-N-[3-(6-methylpyridine-2-yl)propyl]formamide (i.e. SB 505684, IC50: 0.00104 mM) [Haemophilus influenzae]; 0.00109 mM for N-hydroxy-N-[3-(6-methylpyridine-2-yl)propyl]formamide (i.e. SB 505684, IC50: 0.00109 mM) [Staphylococcus aureus]; 0.00115 mM for N-formyl-N-hydroxy-2-(3-benzoylphenoxy)ethylamine (i.e. SB 543668, IC50: 0.00115 mM) [Escherichia coli]; 0.0022 mM for N-formyl-N-hydroxy-2-(3-benzoylphenoxy)ethylamine (i.e. SB 543668, IC50: 0.0022 mM) [Staphylococcus aureus]; 0.0028 mM for N-hydroxy-N-[3-(6-methylpyridine-2-yl)propyl]formamide (i.e. SB 505684, IC50: 0.0028 mM) [Escherichia coli]
KM: 2.6 mM for formyl-Met-Ala-Ser (pH 7.6, 25°C) [Staphylococcus aureus]; 4 mM for formyl-Met-Ala-Ser (pH 7.6, 25°C) [Streptococcus pneumoniae]; 4.8 mM for formyl-Met-Ala-Ser (pH 7.6, 25°C) [Haemophilus influenzae]; 9.1 mM for formyl-Met-Ala-Ser (pH 7.6, 25°C) [Escherichia coli]
kcat: 103 s-1 for formyl-Met-Ala-Ser (pH7.6, 25°C) [Escherichia coli]; 152 s-1 for formyl-Met-Ala-Ser (pH7.6, 25°C) [Staphylococcus aureus]; 322 s-1 for formyl-Met-Ala-Ser (pH7.6, 25°C) [Haemophilus influenzae]; 332 s-1 for formyl-Met-Ala-Ser (pH7.6, 25°C) [Streptococcus pneumoniae]
Crystal structure: vapour diffusion method. Crystallization of protein and protein-inhibitor complexes with N-formyl-H-hydroxy-3-phenylpropylamine, N-hydroxy-N-[3-(6-methyl pyridine-2-yl)propyl] formamide or N-formyl-N-hydroxy-2-(3-benzoylphenoxy)ethylamine [Staphylococcus aureus, Haemophilus influenzae, Escherichia coli, Streptococcus pneumoniae]
Names used: Staphylococcus aureus []; Haemophilus influenzae []; Escherichia coli []; Streptococcus pneumoniae []